Function of APOL1 as an ion pore
A Cell Biologist’s View on APOL1: What We Know and What We Still Need to Address. Verena Höffken, et al. Cells. 2025 Jul;14(13). PMC12248542, F5

The function of APOL1 as an ion pore. APOL1 pathomechanism includes ion pore functions of the APOL1 renal risk variants. The first possibility could be that the TM-helices of APOL1 themselves form a pore within the PM (a). Pores could also be built by homodimerization of APOL1 subunits (b), or by heterodimers composed of APOL1 and a second protein (c). As a APOL1clustering at the surface has been reported, numerous APOL1 proteins could also be subunits in a multimerized assembly into a megapore (d). Some studies suggest a pH-dependent formation of the pore, which would require involvement of the endolysosomal pathway to acidify and open the APOL1 pore (e). Several experiments hint towards a pore selectivity for cations which could for example facilitate Ca2+ flux or K+ efflux combined with Na+ influx (f). Indirect effects due to activation of nearby ion channels could also be possible (g). All mechanisms bear the possibility that APOL1 not only serves as pore at the PM, but also at other membrane-containing compartments leading to lysosomal or mitochondrial dysfunction or ER stress
